MNXR172251: reaction in the MetaNetX namespace

Reaction: CO2 (MNXM13) + 4-methoxybenzaldehyde (MNXM20164) + H2O (WATER) = O2 (MNXM735438) + 4-Methoxymandelate (MNXM819704)
Not balanced or not checked.
EC numbers: 1

The same reaction in each source database:
- SABIO-RK 14372: O2 + 4-Methoxymandelate = H2O + CO2 + p-Anisaldehyde
